PLA2G4D: innate immunity interactions
Curated in InnateDB. Organism: Homo sapiens.

- APP physically associates with PLA2G4D (physical association). protein array, PMID 21832049